Pathway figure: siRNAs and shRNAs expressed from viral or mammalian expression vectors can mediate cleavage of HIV-1 RNAs and inhibit viral protein synthesis
Paper: Emergence of a complex relationship between HIV-1 and the microRNA pathway. Dominique L. Ouellet, et al. Methods Mol Biol. ;487:415-433. PMC2911478, F2
Automatic matches of the figure's words to Homo sapiens gene names (unchecked): APP, AAAS, AAA1, TARBP2, TARBP2P1, NCOA6, DICER1
